MNXR147579: acyl-CoA:2-acyl-sn-glycerol-3-phosphate O-acyltransferase

Reaction: Phosphatidate (MNXM1107826) + CoA (MNXM727276) = Acyl-CoA (MNXM729259) + a 2-acyl-sn-glycerol 3-phosphate (MNXM729349)
Not balanced or not checked.
EC numbers: 2.3.1.52 (2-acylglycerol-3-phosphate O-acyltransferase)

The same reaction in each source database:
- KEGG R02242 (acyl-CoA:2-acyl-sn-glycerol-3-phosphate O-acyltransferase): Acyl-CoA + 2-Acyl-sn-glycerol 3-phosphate <=> CoA + Phosphatidate
